MNXR198226: R06047

Reaction: UDP + beta-D-glucosyl-(1->4)-N-acetyl-alpha-D-glucosaminyl di-trans,octa-cis-undecaprenyl diphosphate + H(+) = N-acetyl-alpha-D-glucosaminyl-di-trans,octa-cis-undecaprenyl diphosphate + UDP-alpha-D-glucose
Mass and charge balanced.
Compounds:
- UDP (MNXM1102128; chebi:58223), C9H11N2O12P2, charge -3, SMILES O=C1C=CN([C@@H]2O[C@H](COP(=O)([O-])OP(=O)([O-])[O-])[C@@H](O)[C@H]2O)C(=O)N1
- beta-D-glucosyl-(1->4)-N-acetyl-alpha-D-glucosaminyl di-trans,octa-cis-undecaprenyl diphosphate (MNXM1369343; chebi:132174), C69H113NO17P2, charge -2, SMILES CC(=O)N[C@H]1[C@@H](OP(=O)([O-])OP(=O)([O-])OC/C=C(/C)CC/C=C(/C)CC/C=C(/C)CC/C=C(/C)CC/C=C(/C)CC/C=C(/C)CC/C=C(/C)CC/C=C(/C)CC/C=C(\C)CC/C=C(\C)CCC=C(C)C)O[C@H](CO)[C@@H](O[C@@H]2O[C@H](CO)[C@@H](O)[C@H](O)[C@H]2O)[C@@H]1O
- H(+) (MNXM1; mnx:PROTON), H, charge 1, SMILES [H+]
- N-acetyl-alpha-D-glucosaminyl-di-trans,octa-cis-undecaprenyl diphosphate (MNXM1363754; chebi:62959), C63H103NO12P2, charge -2, SMILES CC(=O)N[C@H]1[C@@H](OP(=O)([O-])OP(=O)([O-])OC/C=C(/C)CC/C=C(/C)CC/C=C(/C)CC/C=C(/C)CC/C=C(/C)CC/C=C(/C)CC/C=C(/C)CC/C=C(/C)CC/C=C(\C)CC/C=C(\C)CCC=C(C)C)O[C@H](CO)[C@@H](O)[C@@H]1O
- UDP-alpha-D-glucose (MNXM1364019; chebi:58885), C15H22N2O17P2, charge -2, SMILES O=C1C=CN([C@@H]2O[C@H](COP(=O)([O-])OP(=O)([O-])O[C@H]3O[C@H](CO)[C@@H](O)[C@H](O)[C@H]3O)[C@@H](O)[C@H]2O)C(=O)N1
EC numbers: 2.4.1.188 (N-acetylglucosaminyldiphosphoundecaprenol glucosyltransferase)

The same reaction in each source database:
- MetaCyc 2.4.1.188-RXN: UDP-alpha-D-glucose + alpha-D-GlcNAc-PP-Und => beta-D-Glc-(1->4)-alpha-D-GlcNAc-PP-undecaprenol + UDP + H+
- Rhea 20952: N-acetyl-alpha-D-glucosaminyl-di-trans,octa-cis-undecaprenyl diphosphate + UDP-alpha-D-glucose = beta-D-glucosyl-(1->4)-N-acetyl-alpha-D-glucosaminyl di-trans,octa-cis-undecaprenyl diphosphate + UDP + H(+)
- ModelSEED rxn04130 (R06047; N-acetylglucosaminyldiphosphoundecaprenol glucosyltransferase; UDP-D-glucose:N-acetylglucosaminyl pyrophosphorylundecaprenol glucosyltransferase; UDP-glucose:N-acetyl-D-glucosaminyldiphosphoundecaprenol 4-beta-D-glucosyltransferase; uridine diphosphoglucose-acetylglucosaminylpyrophosphorylundecaprenol glucosyltransferase): UDP-glucose + Undecaprenyl diphospho N-acetyl-glucosamine = UDP + beta-D-Glucosyl-1,4-N-acetyl-D-glucosaminyldiphosphoundecaprenol
- ModelSEED rxn17548 (N-acetylglucosaminyldiphosphoundecaprenol glucosyltransferase; 2.4.1.188-RXN.c; UDP-D-glucose:N-acetylglucosaminyl pyrophosphorylundecaprenol glucosyltransferase; UDP-glucose:N-acetyl-D-glucosaminyldiphosphoundecaprenol 4-beta-D-glucosyltransferase; uridine diphosphoglucose-acetylglucosaminylpyrophosphorylundecaprenol glucosyltransferase): Undecaprenyl diphospho N-acetyl-glucosamine + UDP-GLUCOSE = UDP + beta-D-Glucosyl-1,4-N-acetyl-D-glucosaminyldiphosphoundecaprenol
